Variant: NPR2 mutation
KEGG variant 4882v1, Homo sapiens
Type: Loss of function
Gene: NPR2  atrial natriuretic peptide receptor 2 isoform 1 precursor

## Variations
  mutations; OmimVar: 108961

## Networks
  Hormone/cytokine signaling (nt06325)

## Diseases
  Acromesomelic dysplasia (H02543)
  Short stature with nonspecific skeletal abnormalities (H02681)

## References
  Bartels CF et al. Mutations in the transmembrane natriuretic peptide receptor NPR-B impair skeletal growth and cause acromesomelic dysplasia, type Maroteaux. Am J Hum Genet 75:27-34 (2004) doi:10.1086/422013
  Vasques GA et al. Heterozygous mutations in natriuretic peptide receptor-B (NPR2) gene as a cause of short stature in patients initially classified as idiopathic short stature. J Clin Endocrinol Metab 98:E1636-44 (2013) doi:10.1210/jc.2013-2142
